# (5aS)-5,5a-Dihydrophenazine-1,6-dicarboxylate <=> 5,10-Dihydrophenazine-1,6-dicarboxylate
KEGG reaction R11574

[Equation]
(5aS)-5,5a-Dihydrophenazine-1,6-dicarboxylate <=> 5,10-Dihydrophenazine-1,6-dicarboxylate

[Compounds]
(5aS)-5,5a-Dihydrophenazine-1,6-dicarboxylate (C21410, C14H10N2O4)
5,10-Dihydrophenazine-1,6-dicarboxylate (C21474, C14H10N2O4)

[Substrate-product pairs]
(5aS)-5,5a-Dihydrophenazine-1,6-dicarboxylate / 5,10-Dihydrophenazine-1,6-dicarboxylate (RC03478)

[Pathways]
Phenazine biosynthesis (map00405)
Biosynthesis of secondary metabolites (map01110)

[Comment]
spontaneous

[Cross-references]
RHEA: 49899
